Signaling pathway diagram of PARK7-regulated NLRP3 inflammasome pathway in ischemic neuronal necroptosis
PARK7-Nrf2 axis mitigates NLRP3-driven inflammation to rescue neurovascular unit from hypoxia/reoxygenation-induced necroptosis. Zhiyuan Xie, et al. J Transl Med. 2026;24(NA). PMC13040751, F9

A signaling pathway diagram of PARK7-regulated NLRP3 inflammasome pathway in ischemic neuronal necroptosis. After binding to Nrf2, PARK7 can dissociate it from Keap1, preventing ubiquitination and degradation, thereby enhancing the stability of Nrf2 and promoting its nuclear translocation. This initiates the Nrf2/ARE signaling pathway, upregulates the levels of NQO1 and HO-1, enhances antioxidant and anti-inflammatory effects, and downregulates the inflammatory responses mediated by the NLRP3 inflammasome in the signaling pathway of ischemic hypoxia-induced neuronal necroptosis

Text mining of the figure suggests these Homo sapiens genes: PARK7, KEAP1, NLRP3, IL18
